NLRP3 Inflammasomes signaling pathway
Innate Immune Sensing of Viruses and Its Consequences for the Central Nervous System. Hina Singh, et al. Viruses. 2021 Feb;13(2):170. PMC7912342, F5

NLRP3 Inflammasomes signaling pathway. A two-step signal for NLRP3 inflammasome activation. The priming signal (left panel) is induced by PRRs, IFNAR or TNFR activation that further leads to the activation of NF-κB (p65/p50) and its subsequent translocation to the nucleus where it triggers the expression of NLRP3, pro-caspase-1, pro-IL-1β, and pro-IL-18. Following the priming step, an adaptor protein (ASC), recruits NLRP3 and pro-Caspase-1, forming a complex called the NLRP3 inflammasome (right panel; activation signal). Next, activation of NLRP3 triggered by multiple signals including PAMPs/DAMPS, disruption of potassium homeostasis, lysosomal rupture, mitochondrial damage and a mitotic factor NEK7, leads to the activation of Caspase-1. Activated caspase-1 induces secretion of proinflammatory cytokines IL-1β and IL-18 and regulates pyroptosis, an inflammatory programmed cell death. Capasase-1 activates propyroptotic factor gasdermin D, which is responsible for forming pores on the membrane of infected cells, facilitating the release of IL-1β/IL-18 and inducing pyroptosis. ‘P’ indicates phosphorylation. WNV: West Nile virus; IAV: Influenza A virus; HCV: Hepatitis C virus; MV: Measles virus; HIV: Human immunodeficiency virus.

Candidate Homo sapiens genes, from OCR of the figure and alias matching: P2RX7, NLRP3, CGAS, NEK7, IL1B
Candidate Mus musculus genes, from OCR of the figure and alias matching: Mv, P2rx7, Nlrp3, Cgas, Nek7
